References for The Alpha-AminOxy Serine Ion Carrier (AAOS-IC) Family (TC 2.B.109)

Shen, F.F., S.Y. Dai, N.K. Wong, S. Deng, A.S. Wong, and D. Yang. (2020). Mediating K/H Transport on Organelle Membranes to Selectively Eradicate Cancer Stem Cells with a Small Molecule. J. Am. Chem. Soc. 142: 10769-10779.